RNF13
Organism: Homo sapiens
Identifier: O43567
Protein name: E3 ubiquitin-protein ligase RNF13

Regulation collected from pathway and interaction resources:
- AR (Androgen receptor) regulates transcription of RNF13 [HTRIdb; PMID 20610535]
- Binding partners, no direction known: TP53 [KEGG]; UBE2D1 [HINT, Lit-BM-17; PMID 22890573, 19690564]; UBE2N [HINT, Lit-BM-17; PMID 25260751, 19690564]

Intercellular roles and location: cell surface, extracellular, intracellular, plasma membrane transmembrane, transmembrane, transmembrane predicted